Curated chemical-gene interactions, Comparative Toxicogenomics Database
Organism: Bos taurus

The compound results in increased expression of mRNA:
- CAV1 (PMID 23426970)

Compound: Corticosterone (MeSH D003345)
